EC 1.3.1.33: protochlorophyllide reductase (BRENDA) (part 5 of 6)

Protein in Leptolyngbya boryana: cyanobacterium [Fujita 2000, Su 2001]; studied in [Masuda 2004]; por (O66148) [Yamamoto 2020]
Natural substrates and products in Leptolyngbya boryana: protochlorophyllide + NADPH -> chlorophyllide + NADP+ [Fujita 2000, Su 2001]; protochlorophyllide + NADPH + H+ -> chlorophyllide a + NADP+ [Yamamoto 2020]
Substrates and products in Leptolyngbya boryana: protochlorophyllide + NADPH -> chlorophyllide + NADP+ [Masuda 2004]
Cofactors in Leptolyngbya boryana: NADPH [Masuda 2004, Yamamoto 2020]
KM in Leptolyngbya boryana: 0.0078 mM for protochlorophyllide (pH 7.5, 30°C) [Yamamoto 2020]; 0.0085 mM for NADPH (pH 7.5, 30°C) [Yamamoto 2020]
Function in Leptolyngbya boryana: physiological function (the enzyme (LPOR) exhibits an intrinsic ability to form prolamellar body-like ultrastructures in the presence of the co-accumulation of protochlorophyllide. However, the prolamellar body-like structure differs from the authentic prolamellar bodies regarding NADPH deficiency) [Yamamoto 2020]
Localisation in Leptolyngbya boryana: etioplast (the enzyme (LPOR) exists as a ternary complex of protochlorophyllidee-NADPH-LPOR to form paracrystalline prolamellar bodies (PLBs) in etioplasts) [Yamamoto 2020]
Cloning in Leptolyngbya boryana: cloning of the gene encoding protochlorophyllide reductase [Su 2001]; expression in Escherichia coli with a Strep-tag [Yamamoto 2020]
Names used in Leptolyngbya boryana: light-dependent Pchlide oxidoreductase [Yamamoto 2020]; LPOR [Yamamoto 2020]

Protein in Marchantia paleacea: liverwort, var. diptera [Su 2001]; PORA (O80333) [Masuda 2004]; studied in [Hoeven 2016]
Natural substrates and products in Marchantia paleacea: protochlorophyllide + NADPH -> chlorophyllide + NADP+ [Su 2001]; protochlorophyllide + NADPH + H+ -> chlorophyllide a + NADP+ [Hoeven 2016]
Substrates and products in Marchantia paleacea: protochlorophyllide + NADPH -> chlorophyllide + NADP+ [Masuda 2004]
Cofactors in Marchantia paleacea: NADPH [Masuda 2004, Hoeven 2016]
Inhibitors (-) in Marchantia paleacea: protochlorophyllide [Hoeven 2016]
KM in Marchantia paleacea: 0.0023 mM for protochlorophyllide (pH and temperature not specified in the publication) [Hoeven 2016]; 0.138 mM for NADPH (pH and temperature not specified in the publication) [Hoeven 2016]
kcat in Marchantia paleacea: 0.019 s-1 for NADPH (pH and temperature not specified in the publication) [Hoeven 2016]
Source tissue in Marchantia paleacea: culture condition:light-grown cell (undetectable in dark-grown cell, light-response during greening) [Masuda 2004]
Cloning in Marchantia paleacea: expressed in Escherichia coli BL21(DE3) pLysS cells [Hoeven 2016]
Names used in Marchantia paleacea: light-driven enzyme protochlorophyllide oxidoreductase [Hoeven 2016]; POR [Hoeven 2016]

Protein in Microchaete diplosiphon: A9UGZ2, chlB (C6KHP5), Q6H056, Q6H058 (A9UGZ2: UTEX 481, also called Calothrix sp. PCC7601 and Tolypothrix sp. PCC 7601; chlB (C6KHP5), Q6H056, Q6H058: subunits B, L and N; UTEX 481, also called Calothrix sp. PCC7601 and Tolypothrix sp. PCC 7601) [Shui 2009]
Natural substrates and products in Microchaete diplosiphon: protochlorophyllide + NADPH + H+ -> chlorophyllide + NADP+ (activation by light) [Shui 2009]
Cofactors in Microchaete diplosiphon: NADPH [Shui 2009]
Expression in Microchaete diplosiphon: down-regulated (down-regulated in green light and in the dark) [Shui 2009]; down-regulated (down-regulated in the dark) [Shui 2009]; up-regulated (up-regulated in green light) [Shui 2009]
Cloning in Microchaete diplosiphon: a genomic library is constructed, the vector pZERO is used [Shui 2009]
Names used in Microchaete diplosiphon: dark-operative protochlorophyllide oxidoreductase [Shui 2009]; DPOR [Shui 2009]; Light-dependent protochlorophyllide oxidoreductase [Shui 2009]; light-independent protochlorophyllide oxidoreductase [Shui 2009]; LPOR [Shui 2009]; POR [Shui 2009]; protochlorophyllide oxidoreductase [Shui 2009]

Protein in Oryza sativa Japonica Group: PORB (Q8W3D9), PORA (Q7XKF3) [Sakuraba 2013b]
Function in Oryza sativa Japonica Group: physiological function (in leaf of etiolated seedlings, prolamellar bodies are smaller in the etioplasts of mutant plants than in the wild type. In field-grown seedlings, the chloroplasts in the light-green sectors of mutant leaves exhibit decreased thylakoid stacking with a few plastglobules. PorB is essential for both prolamellar bodies and photoactive protochlorophyllide formation in dark conditions for light-dependent chlorophyll synthesis) [Sakuraba 2013b]; physiological function (low levels of isoform PorA are sufficient for leaf greening in rice, even in the absence of isoform PorB activity) [Sakuraba 2013b]
Expression in Oryza sativa Japonica Group: down-regulated (expression is regulated in a circadian rhythm in short-day conditions) [Sakuraba 2013b]; down-regulated (expression is repressed by light) [Sakuraba 2013b]; up-regulated (expression is rapidly upregulated by high light treatment) [Sakuraba 2013b]
Source tissue in Oryza sativa Japonica Group: leaf (expression is relatively constant throughout leaf development) [Sakuraba 2013b]; leaf (expressed at high levels in developing leaves, expression decreases dramatically in fully mature leaves) [Sakuraba 2013b]
Names used in Oryza sativa Japonica Group: faded green leaf [Sakuraba 2013b]; Fgl [Sakuraba 2013b]; Os04g58200 [Sakuraba 2013b]; Os10g0496900 [Sakuraba 2013b]; PORA [Sakuraba 2013b]; PORB [Sakuraba 2013b]

Protein in Magnoliopsida: studied in [Solymosi 2021]
Natural substrates and products in Magnoliopsida: protochlorophyllide + NADPH + H+ -> chlorophyllide a + NADP+ [Solymosi 2021]
Substrates and products in Magnoliopsida: protochlorophyllide + NADPH + H+ -> chlorophyllide a + NADP+ (the enzyme (LPOR) catalyzes a photocatalytic reaction) [Solymosi 2021]
Cofactors in Magnoliopsida: light-dependent enzyme. Enzyme (LPOR) activity is induced by light and is fully inhibited in the dark [Solymosi 2021]
Function in Magnoliopsida: evolution (oxygen-sensitive dark-operative NADPH:Pchlide oxidoreductase enzyme (DPOR) and light-dependent NADPH:protochlorophyllide oxidoreductase (LPOR) show very low sequence homology. In most organisms they occur simultaneously. However, angiosperms lack LPOR and became unable to synthesize chlorophyllides and chlorophylls (Chls) in the absence of light) [Solymosi 2021]
Expression in Magnoliopsida: up-regulated (isoform LPOR-A is expressed during early phases of development when large amounts of pigments need to be synthesized quickly, while isoform LPOR-B and LPOR-C are responsible for the bulk chlorophyll synthesis of adult or green plants) [Solymosi 2021]
Localisation in Magnoliopsida: etioplast (the enzyme (LPOR) binds more strongly to etioplast inner membranes than to thylakoid membranes) [Solymosi 2021]; membrane (LPOR is an integral monotopic membrane protein which is permanently attached to one side of the plastid inner membrane. Tubuloreticular prolamellar body membrane, envelope membrane) [Solymosi 2021]; thylakoid (the enzyme (LPOR) binds more strongly to etioplast inner membranes than to thylakoid membranes) [Solymosi 2021]
Source tissue in Magnoliopsida: isoenzymes LPOR-A and LPOR-B are present in etiolated material, while LPOR-C is expressed typically in green tissues [Solymosi 2021]
Names used in Magnoliopsida: light-dependent NADPH:protochlorophyllide oxidoreductase [Solymosi 2021]; LPOR [Solymosi 2021]; NADPH:Pchlide oxidoreductase [Solymosi 2021]; NADPH:protochlorophyllide oxidoreductase [Solymosi 2021]

Protein in Daucus carota: POR1 (Q9SDT1) [Masuda 2004]; studied in [Hoeven 2016]
Natural substrates and products in Daucus carota: protochlorophyllide + NADPH + H+ -> chlorophyllide a + NADP+ [Hoeven 2016]
Substrates and products in Daucus carota: protochlorophyllide + NADPH -> chlorophyllide + NADP+ [Masuda 2004]
Cofactors in Daucus carota: NADPH [Masuda 2004, Hoeven 2016]
Inhibitors (-) in Daucus carota: protochlorophyllide [Hoeven 2016]
KM in Daucus carota: 0.0055 mM for protochlorophyllide (pH and temperature not specified in the publication) [Hoeven 2016]; 0.124 mM for NADPH (pH and temperature not specified in the publication) [Hoeven 2016]
kcat in Daucus carota: 0.058 s-1 for NADPH (pH and temperature not specified in the publication) [Hoeven 2016]
Cloning in Daucus carota: expressed in Escherichia coli BL21(DE3) pLysS cells [Hoeven 2016]
Names used in Daucus carota: POR1 [Masuda 2004]; light-driven enzyme protochlorophyllide oxidoreductase [Hoeven 2016]; POR [Hoeven 2016]

Protein in Gloeobacter violaceus: PCC 7421 [Masuda 2004]; studied in [Masuda 2009]
Natural substrates and products in Gloeobacter violaceus: protochlorophyllide + NADPH + H+ -> chlorophyllide + NADP+ [Masuda 2009]
Substrates and products in Gloeobacter violaceus: protochlorophyllide + NADPH -> chlorophyllide + NADP+ [Masuda 2004]
Cofactors in Gloeobacter violaceus: NADPH [Masuda 2004, Masuda 2009]
KM in Gloeobacter violaceus: 0.0005 mM for protochlorophyllide [Masuda 2009]; 0.0196 mM for NADPH [Masuda 2009]
pH optimum in Gloeobacter violaceus: 7.5 (activity assay) [Masuda 2009]
Temperature optimum in Gloeobacter violaceus: 23 °C (activity assay at room temperature) [Masuda 2009]
Cloning in Gloeobacter violaceus: expression in Escherichia coli cells [Masuda 2009]
Purification in Gloeobacter violaceus: using His-Bind resin [Masuda 2009]
Names used in Gloeobacter violaceus: POR [Masuda 2009]; protochlorophyllide oxidoreductase [Masuda 2009]

Protein in Erythrobacter litoralis: A0A074MWM0 [Vedalankar 2019]
Natural substrates and products in Erythrobacter litoralis: protochlorophyllide + NADPH + H+ <=> chlorophyllide a + NADP+ [Vedalankar 2019]
Cofactors in Erythrobacter litoralis: NADP+ [Vedalankar 2019]; NADPH [Vedalankar 2019]
Function in Erythrobacter litoralis: evolution (DPOR (EC 1.3.7.7) and LPOR (EC 1.3.1.33) initially evolved in the ancestral prokaryotic genome perhaps at different times. DPOR originated in the anoxygenic environment of the Earth from nitrogenase-like enzyme of methanogenic archaea. Due to the transition from anoxygenic to oxygenic photosynthesis in the prokaryote, the DPOR was mostly inactivated in the daytime by photosynthetic O2 leading to the evolution of oxygen-insensitive LPOR that could function in the light. The primary endosymbiotic event transferred the DPOR and LPOR genes to the eukaryotic phototroph, the DPOR remained in the genome of the ancestor that turned into the plastid, whereas LPOR was transferred to the host nuclear genome. Despite the evolution of its nonhomologous isofunctional counterpart LPOR, the DPOR continues to be functional in both oxygenic and anoxygenic photosynthetic organisms. Thus, DPOR was not exactly replaced but supplemented with the LPOR. LPOR protein phylogeny further corroborates the horizontal gene transfer from cyanobacteria) [Vedalankar 2019]; metabolism (the nonhomologous enzymes, the light-independent protochlorophyllide reductase (DPOR, EC 1.3.7.7) and the light-dependent protochlorophyllide oxidoreductase (LPOR), catalyze the reduction of protochlorophyllide (Pchlide) to chlorophyllide (Chlide) in the penultimate step of biosynthesis of chlorophyll (Chl) required for photosynthetic light absorption and energy conversion. The two enzymes differ with respect to the requirement of light for catalysis and oxygen sensitivity. Stereospecific reduction of the D ring of Pchlide (protochlorophyllide) to Chlide (chlorophyllide) catalyzed by light-independent protochlorophyllide a reductase (DPOR) occurs in anoxygenic phototrophs and photosynthetic eukaryotes except most gnetophytes and all angiosperms. The reduction of the D ring Pchlide to Chlide is brought about by light-dependent protochlorophyllide oxidoreductase (LPOR) in light in oxygenic phototrophs. The reduction of Chlide a to Bchlide a in anoxygenic phototrophs is catalyzed by the stereospecific reduction of ring B by chlorophyllide a oxidoreductase (COR, EC 1.3.7.15). Both MV Pchlide and DV Pchlide are phototransformed to MV Chlide a and DV Chlide a, respectively, by light-dependent Pchlide oxidoreductase (LPOR) in oxygenic phototrophs. In the absence of light, anoxygenic photosynthetic bacteria and oxygen evolving phototrophs catalyze Pchlide reduction by the light-independent Pchlide oxidoreductase (DPOR). The DV Chlide a is immediately converted to MV Chlide a by DV reductase) [Vedalankar 2019]
Function in Erythrobacter litoralis: the TFT motif fragment from LPOR and BchL/ChlL is found to be absent from other SDR proteins and has no similarity with the Fe protein of nitrogenase NifH. The TFT motif is previously found to be present between the NAA motif,which is one of the NADPH binding sites, and the catalytic YxxxK motif. The mutation of conserved residues in TFT motif results in complete inhibition of the LPOR activity [Vedalankar 2019]; physiological function (the reduction of protochlorophyllide (Pchlide) to chlorophyllide (Chlide) a is of crucial importance in the chlorophyll biosynthetic pathway as this step regulates the synthesis of Chl by feedback control. Pchlide reduction takes place by two nonhomologous enzymes DPOR and LPOR which differ with respect to their requirement of light. LPOR evolved in an independent evolutionary event immediately after the GOE on earth. However, unlike DPOR, LPOR uses NADPH as the reductant for the reduction of the double bond of Pchlide in the presence of light and is insensitive to oxygen attack. Due to the functional convergence, the two Pchlide reducing enzymes may be referred as nonhomologous isofunctional enzymes, mechanism of reduction of Pchlide to Chlide in the absence or presence of light by DPOR or LPOR) [Vedalankar 2019]
Names used in Erythrobacter litoralis: EH32_03160 [Vedalankar 2019]; Light-dependent protochlorophyllide oxidoreductase [Vedalankar 2019]; LPOR [Vedalankar 2019]; protochlorophyllide reductase [Vedalankar 2019]

Protein in Gemmatimonas phototrophica: A0A143BMX6 [Vedalankar 2019]
Natural substrates and products in Gemmatimonas phototrophica: protochlorophyllide + NADPH + H+ <=> chlorophyllide a + NADP+ [Vedalankar 2019]
Cofactors in Gemmatimonas phototrophica: NADP+ [Vedalankar 2019]; NADPH [Vedalankar 2019]
Function in Gemmatimonas phototrophica: evolution (DPOR (EC 1.3.7.7) and LPOR (EC 1.3.1.33) initially evolved in the ancestral prokaryotic genome perhaps at different times. DPOR originated in the anoxygenic environment of the Earth from nitrogenase-like enzyme of methanogenic archaea. Due to the transition from anoxygenic to oxygenic photosynthesis in the prokaryote, the DPOR was mostly inactivated in the daytime by photosynthetic O2 leading to the evolution of oxygen-insensitive LPOR that could function in the light. The primary endosymbiotic event transferred the DPOR and LPOR genes to the eukaryotic phototroph, the DPOR remained in the genome of the ancestor that turned into the plastid, whereas LPOR was transferred to the host nuclear genome. Despite the evolution of its nonhomologous isofunctional counterpart LPOR, the DPOR continues to be functional in both oxygenic and anoxygenic photosynthetic organisms. Thus, DPOR was not exactly replaced but supplemented with the LPOR. LPOR protein phylogeny further corroborates the horizontal gene transfer from cyanobacteria) [Vedalankar 2019]; metabolism (the nonhomologous enzymes, the light-independent protochlorophyllide reductase (DPOR, EC 1.3.7.7) and the light-dependent protochlorophyllide oxidoreductase (LPOR), catalyze the reduction of protochlorophyllide (Pchlide) to chlorophyllide (Chlide) in the penultimate step of biosynthesis of chlorophyll (Chl) required for photosynthetic light absorption and energy conversion. The two enzymes differ with respect to the requirement of light for catalysis and oxygen sensitivity. Stereospecific reduction of the D ring of Pchlide (protochlorophyllide) to Chlide (chlorophyllide) catalyzed by light-independent protochlorophyllide a reductase (DPOR) occurs in anoxygenic phototrophs and photosynthetic eukaryotes except most gnetophytes and all angiosperms. The reduction of the D ring Pchlide to Chlide is brought about by light-dependent protochlorophyllide oxidoreductase (LPOR) in light in oxygenic phototrophs. The reduction of Chlide a to Bchlide a in anoxygenic phototrophs is catalyzed by the stereospecific reduction of ring B by chlorophyllide a oxidoreductase (COR, EC 1.3.7.15). Both MV Pchlide and DV Pchlide are phototransformed to MV Chlide a and DV Chlide a, respectively, by lightdependent Pchlide oxidoreductase (LPOR) in oxygenic phototrophs. In the absence of light, anoxygenic photosynthetic bacteria and oxygen evolving phototrophs catalyze Pchlide reduction by the light-independent Pchlide oxidoreductase (DPOR). The DV Chlide a is immediately converted to MV Chlide a by DV reductase) [Vedalankar 2019]
Function in Gemmatimonas phototrophica: the TFT motif fragment from LPOR and BchL/ChlL is found to be absent from other SDR proteins and has no similarity with the Fe protein of nitrogenase NifH. The TFT motif is previously found to be present between the NAA motif, which is one of the NADPH binding sites, and the catalytic YxxxK motif. The mutation of conserved residues in TFT motif results in complete inhibition of the LPOR activity [Vedalankar 2019]; physiological function (the reduction of protochlorophyllide (Pchlide) to chlorophyllide (Chlide) a is of crucial importance in the chlorophyll biosynthetic pathway as this step regulates the synthesis of Chl by feedback control. Pchlide reduction takes place by two nonhomologous enzymes DPOR and LPOR which differ with respect to their requirement of light. LPOR evolved in an independent evolutionary event immediately after the GOE on earth. However, unlike DPOR, LPOR uses NADPH as the reductant for the reduction of the double bond of Pchlide in the presence of light and is insensitive to oxygen attack. Due to the functional convergence, the two Pchlide reducing enzymes may be referred as nonhomologous isofunctional enzymes, mechanism of reduction of Pchlide to Chlide in the absence or presence of light by DPOR or LPOR) [Vedalankar 2019]
Names used in Gemmatimonas phototrophica: GEMMAAP_15250 [Vedalankar 2019]; Light-dependent protochlorophyllide oxidoreductase [Vedalankar 2019]; LPOR [Vedalankar 2019]; protochlorophyllide reductase [Vedalankar 2019]

Protein in Limnohabitans sp. 15K: A0A2M6VWJ9 [Vedalankar 2019]
Natural substrates and products in Limnohabitans sp. 15K: protochlorophyllide + NADPH + H+ <=> chlorophyllide a + NADP+ [Vedalankar 2019]
Cofactors in Limnohabitans sp. 15K: NADP+ [Vedalankar 2019]; NADPH [Vedalankar 2019]
Function in Limnohabitans sp. 15K: evolution (DPOR (EC 1.3.7.7) and LPOR (EC 1.3.1.33) initially evolved in the ancestral prokaryotic genome perhaps at different times. DPOR originated in the anoxygenic environment of the Earth from nitrogenase-like enzyme of methanogenic archaea. Due to the transition from anoxygenic to oxygenic photosynthesis in the prokaryote, the DPOR was mostly inactivated in the daytime by photosynthetic O2 leading to the evolution of oxygen-insensitive LPOR that could function in the light. The primary endosymbiotic event transferred the DPOR and LPOR genes to the eukaryotic phototroph, the DPOR remained in the genome of the ancestor that turned into the plastid, whereas LPOR was transferred to the host nuclear genome. Despite the evolution of its nonhomologous isofunctional counterpart LPOR, the DPOR continues to be functional in both oxygenic and anoxygenic photosynthetic organisms. Thus, DPOR was not exactly replaced but supplemented with the LPOR. Limnohabitans sp. strain 15K has acquired LPOR through horizontal gene transfer) [Vedalankar 2019]; metabolism (the nonhomologous enzymes, the light-independent protochlorophyllide reductase (DPOR, EC 1.3.7.7) and the light-dependent protochlorophyllide oxidoreductase (LPOR), catalyze the reduction of protochlorophyllide (Pchlide) to chlorophyllide (Chlide) in the penultimate step of biosynthesis of chlorophyll (Chl) required for photosynthetic light absorption and energy conversion. The two enzymes differ with respect to the requirement of light for catalysis and oxygen sensitivity. Stereospecific reduction of the D ring of Pchlide (protochlorophyllide) to Chlide (chlorophyllide) catalyzed by light-independent protochlorophyllide a reductase (DPOR) occurs in anoxygenic phototrophs and photosynthetic eukaryotes except most gnetophytes and all angiosperms. The reduction of the D ring Pchlide to Chlide is brought about by light-dependent protochlorophyllide oxidoreductase (LPOR) in light in oxygenic phototrophs. The reduction of Chlide a to Bchlide a in anoxygenic phototrophs is catalyzed by the stereospecific reduction of ring B by chlorophyllide a oxidoreductase (COR, EC 1.3.7.15). Both MV Pchlide and DV Pchlide are phototransformed to MV Chlide a and DV Chlide a, respectively, by light-dependent Pchlide oxidoreductase (LPOR) in oxygenic phototrophs. In the absence of light, anoxygenic photosynthetic bacteria and oxygen evolving phototrophs catalyze Pchlide reduction by the light-independent Pchlide oxidoreductase (DPOR). The DV Chlide a is immediately converted to MV Chlide a by DV reductase) [Vedalankar 2019]
Function in Limnohabitans sp. 15K: the TFT motif fragment from LPOR and BchL/ChlL is found to be absent from other SDR proteins and has no similarity with the Fe protein of nitrogenase NifH. The TFT motif is previously found to be present between the NAA motif,which is one of the NADPH binding sites, and the catalytic YxxxK motif. The mutation of conserved residues in TFT motif results in complete inhibition of the LPOR activity [Vedalankar 2019]; physiological function (the reduction of protochlorophyllide (Pchlide) to chlorophyllide (Chlide) a is of crucial importance in the chlorophyll biosynthetic pathway as this step regulates the synthesis of Chl by feedback control. Pchlide reduction takes place by two nonhomologous enzymes DPOR and LPOR which differ with respect to their requirement of light. LPOR evolved in an independent evolutionary event immediately after the GOE on earth. However, unlike DPOR, LPOR uses NADPH as the reductant for the reduction of the double bond of Pchlide in the presence of light and is insensitive to oxygen attack. Due to the functional convergence, the two Pchlide reducing enzymes may be referred as nonhomologous isofunctional enzymes, mechanism of reduction of Pchlide to Chlide in the absence or presence of light by DPOR or LPOR) [Vedalankar 2019]
Names used in Limnohabitans sp. 15K: B9Z40_03660 [Vedalankar 2019]; Light-dependent protochlorophyllide oxidoreductase [Vedalankar 2019]; LPOR [Vedalankar 2019]; protochlorophyllide reductase [Vedalankar 2019]

Protein in Synechococcus elongatus PCC 7942 = FACHB-805: ATCC27144 = Synechococcus PCC6301; Synechococcus sp. PCC 6301 or ATCC 27144 [Peschek 1989a]; ATCC27144 = Synechococcus PCC6301 [Peschek 1989b]
Natural substrates and products in Synechococcus elongatus PCC 7942 = FACHB-805: protochlorophyllide + NADPH -> chlorophyllide + NADP+ [Peschek 1989a, Peschek 1989b]
Substrates and products in Synechococcus elongatus PCC 7942 = FACHB-805: protochlorophyllide + NADPH + H+ -> chlorophyllide a + NADP+ [Peschek 1989a]
Cofactors in Synechococcus elongatus PCC 7942 = FACHB-805: NADPH [Peschek 1989a]
Metals and ions in Synechococcus elongatus PCC 7942 = FACHB-805: Ca2+ (specifically stimulated by Ca2+) [Peschek 1989a]
Inhibitors (-) in Synechococcus elongatus PCC 7942 = FACHB-805: EGTA (the enzyme activity is abolished in the presence of 10 mM EGTA) [Peschek 1989a]; the reaction is completely insensitive to illumination (5-20 w/m2 tungsten light) [Peschek 1989a]
Localisation in Synechococcus elongatus PCC 7942 = FACHB-805: plasma membrane [Peschek 1989a, Peschek 1989b]
Thermal stability in Synechococcus elongatus PCC 7942 = FACHB-805: 90 °C (the enzyme activity is abolished after heating of the membranes (90°C, 5 min)) [Peschek 1989a]
Names used in Synechococcus elongatus PCC 7942 = FACHB-805: light-independent NADPH:protochlorophyllide oxidoreductase [Peschek 1989a]

Protein in Chroomonas mesostigmatica: chlL (B0F840) (subunit L, fragment) [Fong 2008]
Natural substrates and products in Chroomonas mesostigmatica: protochlorophyllide + NADPH + H+ -> chlorophyllide + NADP+ [Fong 2008]
Cofactors in Chroomonas mesostigmatica: NADPH [Fong 2008]
Localisation in Chroomonas mesostigmatica: chloroplast [Fong 2008]
Cloning in Chroomonas mesostigmatica: for sequencing [Fong 2008]
Names used in Chroomonas mesostigmatica: dark active protochlorophyllide oxidoreductase [Fong 2008]; DPOR [Fong 2008]; light-independent protochlorophyllide oxidoreductase [Fong 2008]; LIPOR [Fong 2008]; POR [Fong 2008]; protochlorophyllide oxidoreductase [Fong 2008]

Protein in Chroomonas pauciplastida: chlB (B0F835), chlL (B0F841), chlN (B0F842) (subunit B, subunit L, subunit N, fragments) [Fong 2008]
Natural substrates and products in Chroomonas pauciplastida: protochlorophyllide + NADPH + H+ -> chlorophyllide + NADP+ [Fong 2008]
Cofactors in Chroomonas pauciplastida: NADPH [Fong 2008]
Localisation in Chroomonas pauciplastida: chloroplast [Fong 2008]
Cloning in Chroomonas pauciplastida: for sequencing [Fong 2008]
Names used in Chroomonas pauciplastida: dark active protochlorophyllide oxidoreductase [Fong 2008]; DPOR [Fong 2008]; light-independent protochlorophyllide oxidoreductase [Fong 2008]; LIPOR [Fong 2008]; POR [Fong 2008]; protochlorophyllide oxidoreductase [Fong 2008]

Protein in Hemiselmis andersenii: chlB (B0F833), chlL (B0F836), chlN (B0F837) (subunit B, subunit L, subunit N, fragments) [Fong 2008]
Natural substrates and products in Hemiselmis andersenii: protochlorophyllide + NADPH + H+ -> chlorophyllide + NADP+ [Fong 2008]
Cofactors in Hemiselmis andersenii: NADPH [Fong 2008]
Localisation in Hemiselmis andersenii: chloroplast [Fong 2008]
Cloning in Hemiselmis andersenii: for sequencing [Fong 2008]
Names used in Hemiselmis andersenii: dark active protochlorophyllide oxidoreductase [Fong 2008]; DPOR [Fong 2008]; light-independent protochlorophyllide oxidoreductase [Fong 2008]; LIPOR [Fong 2008]; POR [Fong 2008]; protochlorophyllide oxidoreductase [Fong 2008]

Protein in Hemiselmis tepida: chlL (B0F838), chlN (B0F839) (subunit L, subunit N, fragments) [Fong 2008]
Natural substrates and products in Hemiselmis tepida: protochlorophyllide + NADPH + H+ -> chlorophyllide + NADP+ [Fong 2008]
Cofactors in Hemiselmis tepida: NADPH [Fong 2008]
Localisation in Hemiselmis tepida: chloroplast [Fong 2008]
Cloning in Hemiselmis tepida: for sequencing [Fong 2008]
Names used in Hemiselmis tepida: dark active protochlorophyllide oxidoreductase [Fong 2008]; DPOR [Fong 2008]; light-independent protochlorophyllide oxidoreductase [Fong 2008]; LIPOR [Fong 2008]; POR [Fong 2008]; protochlorophyllide oxidoreductase [Fong 2008]

Protein in Prochlorococcus marinus: CCMP1375, MED4 and MIT9313 [Masuda 2004]; chlL (Q7VD39) [Moser 2013]
Substrates and products in Prochlorococcus marinus: protochlorophyllide + NADPH -> chlorophyllide + NADP+ [Masuda 2004]
Cofactors in Prochlorococcus marinus: NADPH [Masuda 2004]
Variants in Prochlorococcus marinus: H394A (mutant retains only a moderate activity which points to a critical role of this residue in the specific protonation at C-18, probably by positioning a water molecule at a distance of 3.2 A from C-18 above the ring) [Moser 2013]
Subunits in Prochlorococcus marinus: octamer (heterooctameric complex: subunits N and B are structurally homologous, generating a pseudo-2fold symmetry axis that is colinear with the molecular twofold axis of L2. Both [4Fe-4S] clusters are centered around this extended axis: the L2 cluster is symmetrically ligated by four cysteinyl ligands between the two subunits, whereas the NB cluster is asymmetrically ligated by three cysteine residues from N and one aspartate residue from B) [Moser 2013]
Molecular weight in Prochlorococcus marinus: 360000 Da [Moser 2013]
Crystal structure in Prochlorococcus marinus: the X-ray crystallographic structure of the substrate-bound, ADP-aluminium fluoride-stabilized (ADP-AlF3-stabilized) transition state complex between the DPOR components L2 and (NB)2 from the marine cyanobacterium Prochlorococcus marinus is reported [Moser 2013]
Names used in Prochlorococcus marinus: dark-operative protochlorophyllide oxidoreductase [Moser 2013]; DPOR [Moser 2013]

References:
[Peschek 1989a] Peschek, G.A.; Hinterstoisser, B.; Pineau, B.; Missbichler, A. Light-independent NADPH-protochlorophyllide oxidoreductase activity in purified plasma membrane from the cyanobacterium Anacystis nidulans (1989), Biochem. Biophys. Res. Commun., 162, 71-78.
[Peschek 1989b] Peschek, G.A.; Hinterstoisser, B.; Wastyn, M.; Kuntner, O.; Pineau, B.; Missbichler, A.; Lang, J. Chlorophyll precursors in the plasma membrane of a cyanobacterium, Anacystis nidulans. Characterization of protochlorophyllide and chlorophyllide by spectrophotometry, spectrofluorimetry, solvent partition, and high performance liquid chromatography (1989), J. Biol. Chem., 264, 11827-11832.
[Fujita 2000] Fujita, Y.; Bauer, C.E. Reconstitution of light-independent protochlorophyllide reductase from purified bchl and BchN-BchB subunits. In vitro confirmation of nitrogenase-like features of a bacteriochlorophyll biosynthesis enzyme (2000), J. Biol. Chem., 275, 23583-23588.
[Su 2001] Su, Q.; Frick, G.; Armstrong, G.; Apel, K. POR C of Arabidopsis thaliana: a third light- and NADPH-dependent protochlorophyllide oxidoreductase that is differentially regulated by light (2001), Plant Mol. Biol., 47, 805-813.
[Masuda 2004] Masuda, T.; Takamiya, K.i. Novel insights into the enzymology, regulation and physiological functions of light-dependent protochlorophyllide oxidoreductase in angiosperms (2004), Photosynth. Res., 81, 1-29.
[Fong 2008] Fong, A.; Archibald, J.M. Evolutionary dynamics of light-independent protochlorophyllide oxidoreductase genes in the secondary plastids of cryptophyte algae (2008), Eukaryot. Cell, 7, 550-553.
[Shui 2009] Shui, J.; Saunders, E.; Needleman, R.; Nappi, M.; Cooper, J.; Hall, L.; Kehoe, D.; Stowe-Evans, E. Light-dependent and light-independent protochlorophyllide oxidoreductases in the chromatically adapting cyanobacterium Fremyella diplosiphon UTEX 481 (2009), Plant Cell Physiol., 50, 1507-1521.
[Masuda 2009] Masuda, S.; Ikeda, R.; Masuda, T.; Hashimoto, H.; Tsuchiya, T.; Kojima, H.; Nomata, J.; Fujita, Y.; Mimuro, M.; Ohta, H.; Takamiya, K. Prolamellar bodies formed by cyanobacterial protochlorophyllide oxidoreductase in Arabidopsis (2009), Plant J., 58, 952-960.
[Moser 2013] Moser, J.; Lange, C.; Krausze, J.; Rebelein, J.; Schubert, W.D.; Ribbe, M.W.; Heinz, D.W.; Jahn, D. Structure of ADP-aluminium fluoride-stabilized protochlorophyllide oxidoreductase complex (2013), Proc. Natl. Acad. Sci. USA, 110, 2094-2098.
[Hoeven 2016] Hoeven, R.; Hardman, S.J.; Heyes, D.J.; Scrutton, N.S. Cross-species analysis of protein dynamics associated with hydride and proton transfer in the catalytic cycle of the light-driven enzyme protochlorophyllide oxidoreductase (2016), Biochemistry, 55, 903-913.
[Sakuraba 2013b] Sakuraba, Y.; Rahman, M.L.; Cho, S.H.; Kim, Y.S.; Koh, H.J.; Yoo, S.C.; Paek, N.C. The rice faded green leaf locus encodes protochlorophyllide oxidoreductaseB and is essential for chlorophyll synthesis under high light conditions (2013), Plant J., 74, 122-133 .
[Solymosi 2021] Solymosi, K.; Mysliwa-Kurdziel, B. The role of membranes and lipid-protein interactions in the Mg-branch of tetrapyrrole biosynthesis (2021), Front. Plant Sci., 12, 663309 .
[Yamamoto 2020] Yamamoto, H.; Kojima-Ando, H.; Ohki, K.; Fujita, Y. Formation of prolamellar-body-like ultrastructures in etiolated cyanobacterial cells overexpressing light-dependent protochlorophyllide oxidoreductase in Leptolyngbya boryana (2020), J. Gen. Appl. Microbiol., 66, 129-139 .
[Vedalankar 2019] Vedalankar, P.; Tripathy, B. Evolution of light-independent protochlorophyllide oxidoreductase (2019), Protoplasma, 256, 293-312 .